EC 6.2.1.52: L-firefly luciferin--CoA ligase

Reaction catalysed:
- firefly L-luciferin + ATP + CoA = L-firefly luciferyl-CoA + AMP + diphosphate
Comments:
- This is an alternative activity of the firefly luciferase (EC 1.13.12.7), which the enzyme exhibits under normal conditions only when acting on the L-enantiomer of its substrate.
- The D-isomer can act as a substrate for the CoA--ligase activity in vitro only under low oxygen conditions that are not found in vivo.
- The activation of L-firefly luciferin to a CoA ester is a step in a recycling pathway that results in its epimerization to the D enantiomer, which is the only substrate whose oxygenation results in light emission.
Class: Ligases (EC 6.-.-.-) > Forming carbon-sulfur bonds (EC 6.2.-.-) > Acid--thiol ligases (EC 6.2.1.-)
Rhea reactions: firefly L-luciferin + ATP + CoA = L-firefly luciferyl-CoA + AMP + diphosphate (RHEA:54748)
